Caption: Schematic representations of the results in this study. (HEKs) Salirasib inhibited Ras/Raf/MEK/ERK and p53 signalling. Inhibited ERK might contribute to the down-regulation of cell cycle regulatory proteins. The linkage between p53 and MEK was observed. The inhibition of MTOR signalling in response to its upstream pathway promoted the conversion from LC3-I to LC3-II. However, the autophagy flux was inhibited by salirasib treatment. Decreased expression of the Beclin 1 and PI3KC3 and formation of the Beclin 1-PI3KC3 complex impeded autophagy flux, in agreement with previous findings. Decreased Bcl-2 expression might facilitate apoptosis. (COLO-16 cells) In cells with a p53-mutation, salirasib treatment decreased the Ras activity, but did not lead to the inhibition of Raf/MEK/ERK signalling. Therefore, the inconsistent effects on cell cycle regulatory proteins were observed. MTORC is silent in response to the upstream signalling. MTORC- and Beclin 1-dependent autophagy processes and Bcl-2-related apoptosis were not disturbed under this condition.
Paper: Is Ras a potential target in treatment against cutaneous squamous cell carcinoma?. Li Li, et al. J Cancer. 2018;9(18):3373-3381. PMC6160676, F6
Pathway figure: Signaling pathways inhibited by salirasib
